Dronabinol (part 2 of 3)
Rattus norvegicus, Comparative Toxicogenomics Database, MeSH D013759

- chaetocin affects the reaction [Dronabinol affects the expression of GRIA1 mRNA] (PMID 29022873, 29481316)
- chaetocin inhibits the reaction [Dronabinol results in decreased expression of GRIN2A mRNA] (PMID 29022873, 29481316)
- chaetocin inhibits the reaction [Dronabinol results in decreased expression of GRIN2B mRNA] (PMID 29022873, 29481316)
- chaetocin affects the reaction [Dronabinol affects the expression of GRM2 mRNA] (PMID 29022873, 29481316)
- chaetocin affects the reaction [Dronabinol affects the expression of GRM3 mRNA] (PMID 29022873, 29481316)
- chaetocin inhibits the reaction [Dronabinol results in decreased expression of GRM5 mRNA] (PMID 29022873, 29481316)
- N-Methyl-3,4-methylenedioxyamphetamine inhibits the reaction [Dronabinol results in decreased expression of HCRT mRNA] (PMID 24223797)
- chaetocin inhibits the reaction [Dronabinol results in decreased expression of HOMER1 mRNA] (PMID 29481316)
- Dronabinol inhibits the reaction [Streptozocin results in decreased expression of IL6 protein] (PMID 29181404)
- [Dronabinol co-treated with Ethanol] results in increased expression of KCNA1 mRNA (PMID 17618662)
- [Streptozocin co-treated with Niacinamide] promotes the reaction [Dronabinol results in increased expression of KLF4 mRNA] (PMID 31081965)
- [Dronabinol co-treated with Ethanol] results in increased expression of KLF9 mRNA (PMID 17618662)
- Rimonabant inhibits the reaction [Dronabinol results in decreased expression of LHB protein] (PMID 9825732)
- [Dronabinol co-treated with Ethanol] results in increased expression of MAL mRNA (PMID 17618662)
- [Dronabinol co-treated with Ethanol] results in increased expression of MAP1B mRNA (PMID 17618662)
- 2-(2-amino-3-methoxyphenyl)-4H-1-benzopyran-4-one inhibits the reaction [Dronabinol results in increased activity of MAPK1 protein] (PMID 10700234)
- Cycloserine inhibits the reaction [Dronabinol results in increased activity of MAPK1 protein] (PMID 11903061)
- Dronabinol results in increased phosphorylation of and results in increased activity of MAPK1 protein (PMID 12657697)
- Rimonabant inhibits the reaction [Dronabinol results in decreased phosphorylation of MAPK1 protein] (PMID 31917333)
- Rimonabant inhibits the reaction [Dronabinol results in increased phosphorylation of and results in increased activity of MAPK1 protein] (PMID 12657697)
- 2-(2-amino-3-methoxyphenyl)-4H-1-benzopyran-4-one inhibits the reaction [Dronabinol results in increased activity of MAPK3 protein] (PMID 10700234)
- Cycloserine inhibits the reaction [Dronabinol results in increased activity of MAPK3 protein] (PMID 11903061)
- Dronabinol results in increased phosphorylation of and results in increased activity of MAPK3 protein (PMID 12657697)
- Rimonabant inhibits the reaction [Dronabinol results in decreased phosphorylation of MAPK3 protein] (PMID 31917333)
- Rimonabant inhibits the reaction [Dronabinol results in increased phosphorylation of and results in increased activity of MAPK3 protein] (PMID 12657697)
- chaetocin inhibits the reaction [Dronabinol results in decreased expression of MGLL mRNA] (PMID 29022873, 29481316)
- [Dronabinol co-treated with Ethanol] results in increased expression of MUTYH mRNA (PMID 17618662)
- [Dronabinol co-treated with Ethanol] results in increased expression of MYH3 mRNA (PMID 17618662)
- chaetocin inhibits the reaction [Dronabinol results in decreased expression of NOS1 mRNA] (PMID 29022873, 29481316)
- ibudilast inhibits the reaction [Dronabinol results in increased expression of NOS2 protein] (PMID 26499171)
- [Dronabinol co-treated with Ethanol] results in increased expression of NTM mRNA (PMID 17618662)
- NUPR1 results in increased susceptibility to Dronabinol (PMID 16616335)
- thermozymocidin inhibits the reaction [Dronabinol results in increased expression of NUPR1 mRNA] (PMID 16616335)
- [Dronabinol co-treated with Ethanol] results in increased expression of NXPH3 mRNA (PMID 17618662)
- [Dronabinol co-treated with Ethanol] results in increased expression of OPCML mRNA (PMID 17618662)
- Dronabinol inhibits the reaction [naltrindole binds to and results in decreased activity of OPRD1 protein] (PMID 16489449)
- Dronabinol promotes the reaction [Guanosine Triphosphate binds to OPRM1 protein] (PMID 16823391)
- Dronabinol promotes the reaction [Naloxone inhibits the reaction [Enkephalin, Ala(2)-MePhe(4)-Gly(5)- binds to and results in increased activity of OPRM1 protein]] (PMID 16489449)
- [Dronabinol co-treated with Ethanol] results in decreased expression of PCBP1 mRNA (PMID 17618662)
- Dronabinol inhibits the reaction [Gonadal Steroid Hormones deficiency results in decreased expression of PENK mRNA] (PMID 12503826)
- Estradiol affects the reaction [Dronabinol results in increased expression of PENK mRNA] (PMID 12503826)
- Estradiol affects the reaction [Dronabinol results in increased expression of POMC mRNA] (PMID 11528220)
- chaetocin inhibits the reaction [Dronabinol results in decreased expression of PRKACA mRNA] (PMID 29022873, 29481316)
- [Dronabinol co-treated with Ethanol] results in decreased expression of PRKAR1A mRNA (PMID 17618662)
- Dronabinol affects the reaction [PRKN mutant form affects the activity of TH protein] (PMID 15882845)
- Dronabinol affects the reaction [Rimonabant results in increased expression of PRL protein] (PMID 15099659)
- Rimonabant inhibits the reaction [Dronabinol results in decreased expression of PRL protein] (PMID 9825732)
- ibudilast inhibits the reaction [Dronabinol results in increased expression of PTGS2 protein] (PMID 26499171)
- chaetocin inhibits the reaction [Dronabinol results in decreased expression of RELN mRNA] (PMID 29022873, 29481316)
- [Dronabinol co-treated with Ethanol] results in decreased expression of RPS8 mRNA (PMID 17618662)
- Dronabinol promotes the reaction [[Streptozocin co-treated with Niacinamide] results in increased expression of SOD1 protein] (PMID 31081965)
- [Dronabinol co-treated with Ethanol] results in decreased expression of SULT1A1 mRNA (PMID 17618662)
- [Dronabinol co-treated with Ethanol] results in increased expression of TAC1 mRNA (PMID 17618662)
- Dronabinol affects the activity of and affects the expression of TH (PMID 7776847)
- Dronabinol affects the expression of and affects the activity of TH protein (PMID 9188039)
- Dronabinol results in increased expression of and results in increased activity of TH protein (PMID 10700552, 8968950)
- Rimonabant inhibits the reaction [Dronabinol results in increased activity of TH protein] (PMID 10700552, 9188039)
- [Dronabinol co-treated with Ethanol] results in decreased expression of TIMM10B mRNA (PMID 17618662)
- ibudilast inhibits the reaction [Dronabinol results in increased expression of TNF protein] (PMID 26499171)
- TRIB3 results in increased susceptibility to Dronabinol (PMID 16616335)
- Dronabinol binds to and results in increased activity of TRPA1 protein (PMID 18550765)
- Dronabinol binds to and results in increased activity of TRPV2 protein (PMID 18550765)
- 4-(5-(4-chlorophenyl)-3-(trifluoromethyl)-1H-pyrazol-1-yl)benzenesulfonamide inhibits the reaction [Dronabinol results in increased secretion of VEGFA protein] (PMID 35588954)
- SC 560 inhibits the reaction [Dronabinol results in increased secretion of VEGFA protein] (PMID 35588954)
- [Dronabinol co-treated with Ethanol] results in decreased expression of VIM mRNA (PMID 17618662)
- [Dronabinol co-treated with Ethanol] results in increased expression of ZC3H13 mRNA (PMID 17618662)

Effects on cell and tissue processes:
- Dronabinol results in decreased acetylcholine-gated monoatomic cation-selective channel activity, in Brain (PMID 32077955)
- Dronabinol results in decreased acetylcholine secretion, neurotransmission, in Brain (PMID 32077955)
- [Plant Extracts results in increased abundance of Dronabinol] inhibits the reaction [Reserpine results in increased acetylcholinesterase activity], in Cerebral Cortex (PMID 28212939)
- Dronabinol inhibits the reaction [TNF protein results in increased activation of cysteine-type endopeptidase activity], in Granulosa Cells, Cells, Cultured (PMID 35588954)
- Dronabinol promotes the reaction [[Potassium Chloride results in increased amino acid export across plasma membrane] which results in increased secretion of D-Aspartic Acid], in Hippocampus, Synaptosomes (PMID 27422357)
- [Cannabidiol co-treated with Dronabinol] affects arachidonic acid metabolic process, in Brain (PMID 33285233)
- [[Cannabidiol co-treated with Dronabinol] affects arachidonic acid metabolic process] which results in decreased abundance of glyceryl 2-arachidonate, in Brain (PMID 33285233)
- Dronabinol affects arachidonic acid metabolic process, in Brain (PMID 33285233)
- [Dronabinol affects arachidonic acid metabolic process] which results in decreased abundance of glyceryl 2-arachidonate, in Brain (PMID 33285233)
- [Dronabinol affects arachidonic acid metabolic process] which results in increased abundance of anandamide, in Brain (PMID 33285233)
- Dronabinol affects associative learning (PMID 30694374, 30965351)
- Dronabinol results in increased associative learning (PMID 26397760)
- [Dronabinol results in increased associative learning] which results in increased chemosensory behavior (PMID 26397760)
- [Dronabinol results in increased associative learning] which results in increased susceptibility to 1-(5-fluoropentyl)-3-(1-naphthoyl)indole (PMID 26397760)
- [Dronabinol results in increased associative learning] which results in increased susceptibility to 1-(5-fluoropentyl)-3-(1-naphthoyl)indole analog (PMID 26397760)
- Rimonabant inhibits the reaction [[Dronabinol results in increased associative learning] which results in increased susceptibility to 1-(5-fluoropentyl)-3-(1-naphthoyl)indole] (PMID 26397760)
- [Smoke results in increased abundance of Dronabinol] which results in decreased behavioral fear response, in Serum (PMID 27065006)
- Dronabinol inhibits the reaction [allyl isothiocyanate results in increased behavioral response to chemical pain], in Dura Mater (PMID 29111112)
- Dronabinol results in increased behavioral response to chemical pain, in Dura Mater (PMID 29111112)
- Rimonabant inhibits the reaction [Dronabinol inhibits the reaction [allyl isothiocyanate results in increased behavioral response to chemical pain]], in Dura Mater (PMID 29111112)
- Dronabinol results in increased behavioral response to cocaine (PMID 34436576)
- cannabidiolic acid promotes the reaction [Dronabinol results in decreased behavioral response to pain], in Foot (PMID 30225659)
- Dronabinol analog results in decreased behavioral response to pain, in Foot (PMID 31311288)
- Dronabinol analog results in decreased behavioral response to pain, in Eye (PMID 31311288)
- Dronabinol inhibits the reaction [Dronabinol results in decreased behavioral response to pain], in Tail (PMID 31311288)
- Dronabinol inhibits the reaction [Dronabinol results in decreased behavioral response to pain], in Foot (PMID 31311288)
- Dronabinol inhibits the reaction [Dronabinol results in decreased behavioral response to pain], in Eye (PMID 31311288)
- Dronabinol promotes the reaction [cannabidiolic acid results in decreased behavioral response to pain], in Foot (PMID 30225659)
- Dronabinol results in decreased behavioral response to pain (PMID 32717503)
- Dronabinol results in decreased behavioral response to pain, in Tail (PMID 31311288)
- Dronabinol results in decreased behavioral response to pain, in Foot (PMID 30225659)
- Rimonabant inhibits the reaction [Dronabinol results in decreased behavioral response to pain] (PMID 32717503)
- Rimonabant inhibits the reaction [Dronabinol results in decreased behavioral response to pain], in Foot (PMID 30225659)
- Dronabinol results in decreased beta-galactosidase activity, in Pancreas, Islets of Langerhans, Cells, Cultured (PMID 32553926)
- Dronabinol inhibits the reaction [Streptozocin affects cardiac muscle cell action potential], in Heart Ventricles, Papillary Muscles (PMID 29181404)
- Dronabinol results in increased cell population proliferation, in Granulosa Cells, Cells, Cultured (PMID 35588954)
- Dronabinol results in decreased cellular glutamate homeostasis, in Nucleus Accumbens (PMID 30151725)
- Dronabinol results in decreased cellular glutamate homeostasis, in Prefrontal Cortex (PMID 30151725)
- [Dronabinol results in decreased cellular glutamate homeostasis] which results in increased abundance of Glutamic Acid, in Nucleus Accumbens (PMID 30151725)
- [Dronabinol results in decreased cellular glutamate homeostasis] which results in increased abundance of Glutamic Acid, in Prefrontal Cortex (PMID 30151725)
- Rimonabant inhibits the reaction [Dronabinol results in decreased cellular glutamate homeostasis], in Nucleus Accumbens (PMID 30151725)
- Rimonabant inhibits the reaction [[Dronabinol results in decreased cellular glutamate homeostasis] which results in increased abundance of Glutamic Acid], in Nucleus Accumbens (PMID 30151725)
- Ro 61-8048 inhibits the reaction [Dronabinol results in decreased cellular glutamate homeostasis], in Prefrontal Cortex (PMID 30151725)
- Ro 61-8048 inhibits the reaction [Dronabinol results in decreased cellular glutamate homeostasis], in Nucleus Accumbens (PMID 30151725)
- Ro 61-8048 inhibits the reaction [[Dronabinol results in decreased cellular glutamate homeostasis] which results in increased abundance of Glutamic Acid], in Prefrontal Cortex (PMID 30151725)
- Ro 61-8048 inhibits the reaction [[Dronabinol results in decreased cellular glutamate homeostasis] which results in increased abundance of Glutamic Acid], in Nucleus Accumbens (PMID 30151725)
- Dronabinol results in increased cellular metabolic process, in Pancreas, Islets of Langerhans, Cells, Cultured (PMID 32553926)
- Dronabinol results in increased cellular metabolic process, in Embryo, Mammalian, Cerebral Cortex, Neurons, Cells, Cultured (PMID 31104297)
- Dronabinol inhibits the reaction [[[Streptozocin co-treated with Niacinamide] results in increased cellular response to DNA damage stimulus] which results in increased abundance of 8-Hydroxy-2'-Deoxyguanosine], in Kidney (PMID 31081965)
- Dronabinol results in decreased chemical synaptic transmission, in Hippocampus, Neurons (PMID 12895676)
- [Dronabinol results in decreased susceptibility to (3R)-((2,3-dihydro-5-methyl-3-((4-morpholinyl)methyl)pyrrolo-(1,2,3-de)-1,4-benzoxazin-6-yl)(1-naphthalenyl))methanone] promotes the reaction [(3R)-((2,3-dihydro-5-methyl-3-((4-morpholinyl)methyl)pyrrolo-(1,2,3-de)-1,4-benzoxazin-6-yl)(1-naphthalenyl))methanone results in increased chemosensory behavior] (PMID 26388146)
- Dronabinol results in increased chemosensory behavior (PMID 26875756)
- [Dronabinol results in increased chemosensory behavior] which results in increased susceptibility to 2-(4-methoxyphenyl)-1-(1-pentyl-indol-3-yl)methanone (PMID 26875756)
- [Dronabinol results in increased chemosensory behavior] which results in increased susceptibility to 4-ethylnaphthalen-1-yl-(1-pentylindol-3-yl)methanone (PMID 26875756)
- [Dronabinol results in increased chemosensory behavior] which results in increased susceptibility to (4-methyl-1-naphthyl)-(1-pentylindol-3-yl)methanone (PMID 26875756)
- [Dronabinol results in increased chemosensory behavior] which results in increased susceptibility to Dronabinol (PMID 26875756)
- [Dronabinol results in increased chemosensory behavior] which results in increased susceptibility to N-(1-amino-3,3-dimethyl-1-oxobutan-2-yl)-1-pentyl-1H-indazole-3-carboxamide (PMID 26875756)
- [Dronabinol results in increased chemosensory behavior] which results in increased susceptibility to THJ-2201 (PMID 26875756)
- Dronabinol affects the reaction [Cannabidiol affects cognition] (PMID 30538288)
- Dronabinol results in decreased cognition (PMID 27422357)
- Dronabinol affects conditioned place preference (PMID 30115766)
- Dronabinol results in increased conditioned taste aversion (PMID 30115766)
- Dronabinol affects dendrite arborization, in Pyramidal Cells (PMID 30283037)
- Dronabinol affects dendritic spine morphogenesis, in Dendritic Spines (PMID 30283037)
- [Plant Extracts results in increased abundance of Dronabinol] promotes the reaction [[Reserpine results in increased detection of oxidative stress] which results in increased lipid catabolic process], in Cerebral Cortex (PMID 28212939)
- [Plant Extracts results in increased abundance of Dronabinol] promotes the reaction [[Reserpine results in increased detection of oxidative stress] which results in increased lipid catabolic process], in Hippocampus (PMID 28212939)
- Dronabinol affects DNA methylation on cytosine within a CG sequence, in Nucleus Accumbens (PMID 26044905)
- Dronabinol affects DNA methylation on cytosine within a CG sequence, in Spermatozoa (PMID 32704063, 32994467)
- [Dronabinol affects DNA methylation on cytosine within a CG sequence] which affects the methylation of SHANK1 gene, in Spermatozoa (PMID 32994467)
- [Dronabinol affects DNA methylation on cytosine within a CG sequence] which results in decreased methylation of DLG4 gene, in Spermatozoa (PMID 32994467)
- [Dronabinol affects DNA methylation on cytosine within a CG sequence] which results in decreased methylation of GRID1 gene, in Spermatozoa (PMID 32994467)
- [Dronabinol affects DNA methylation on cytosine within a CG sequence] which results in decreased methylation of NRXN1 gene, in Spermatozoa (PMID 32994467)
- [Dronabinol affects DNA methylation on cytosine within a CG sequence] which results in decreased methylation of NRXN3 gene, in Spermatozoa (PMID 32994467)
- [Dronabinol affects DNA methylation on cytosine within a CG sequence] which results in decreased methylation of SYT3 gene, in Spermatozoa (PMID 32994467)
- [Dronabinol affects DNA methylation on cytosine within a CG sequence] which results in increased methylation of ADORA2A gene, in Spermatozoa (PMID 32704063)
- [Dronabinol affects DNA methylation on cytosine within a CG sequence] which results in increased methylation of CBX6 gene, in Spermatozoa (PMID 32704063)
- [Dronabinol affects DNA methylation on cytosine within a CG sequence] which results in increased methylation of HIPK4 gene, in Spermatozoa (PMID 32704063)
- [Dronabinol affects DNA methylation on cytosine within a CG sequence] which results in increased methylation of LRRTM4 gene, in Spermatozoa (PMID 32994467)
- [Dronabinol affects DNA methylation on cytosine within a CG sequence] which results in increased methylation of MAG gene, in Spermatozoa (PMID 32704063)
- [Dronabinol affects DNA methylation on cytosine within a CG sequence] which results in increased methylation of POR gene, in Spermatozoa (PMID 32704063)
- [Dronabinol results in increased positive regulation of neuronal action potential] which results in increased dopamine secretion, neurotransmission, in Nucleus Accumbens (PMID 30151725)
- Ro 61-8048 inhibits the reaction [[Dronabinol results in increased positive regulation of neuronal action potential] which results in increased dopamine secretion, neurotransmission], in Nucleus Accumbens (PMID 30151725)
- Dronabinol inhibits the reaction [Streptozocin affects drinking behavior] (PMID 29181404)
- AM 251 inhibits the reaction [Dronabinol results in decreased exploration behavior] (PMID 30538288)
- Cannabidiol inhibits the reaction [Dronabinol results in decreased exploration behavior] (PMID 30538288)
- Dronabinol results in decreased exploration behavior (PMID 30538288, 31311288)
- Rimonabant inhibits the reaction [[Smoke results in increased abundance of Dronabinol] which results in decreased exploration behavior], in Serum (PMID 27065006)
- [Smoke results in increased abundance of Dronabinol] which results in decreased exploration behavior, in Serum (PMID 27065006)
- Dronabinol results in decreased flagellated sperm motility, in Spermatogonia (PMID 29454037)
- iodopravadoline inhibits the reaction [Dronabinol results in decreased flagellated sperm motility], in Spermatogonia (PMID 29454037)
- iodopravadoline promotes the reaction [Rimonabant inhibits the reaction [Dronabinol results in decreased flagellated sperm motility]], in Spermatogonia (PMID 29454037)
- Melatonin inhibits the reaction [Dronabinol results in decreased flagellated sperm motility], in Spermatogonia (PMID 29454037)
- Rimonabant inhibits the reaction [Dronabinol results in decreased flagellated sperm motility], in Spermatogonia (PMID 29454037)
- Rimonabant promotes the reaction [iodopravadoline inhibits the reaction [Dronabinol results in decreased flagellated sperm motility]], in Spermatogonia (PMID 29454037)
- cyclohexyl carbamic acid 3'-carbamoylbiphenyl-3-yl ester inhibits the reaction [Dronabinol results in decreased forebrain generation of neurons], in Dentate Gyrus, Neurons (PMID 29982505)
- Dronabinol results in decreased forebrain generation of neurons, in Dentate Gyrus, Neurons (PMID 29982505)
- Dronabinol results in increased gap junction-mediated intercellular transport, in Cumulus Cells, Cells, Cultured (PMID 28087314)
- Dronabinol affects glucose import, in Hypothalamus (PMID 28219717)
- [Dronabinol affects glucose import] which results in decreased uptake of Fluorodeoxyglucose F18, in Cerebellar Cortex (PMID 28219717)
